MNXR131764: exo-alpha-sialidase

Reaction: N-acetylneuraminate + 3-chlorophenol = 3-Chlorophenyl-alpha-D-N-acetylneuraminic acid + H2O
Not balanced or not checked.
Compounds:
- N-acetylneuraminate (MNXM1106046; chebi:35418), C11H18NO9, charge -1, SMILES CC(=O)N[C@H]1[C@H]([C@H](O)[C@H](O)CO)OC(O)(C(=O)[O-])C[C@@H]1O
- 3-chlorophenol (MNXM6789; chebi:38855), C6H5ClO, charge 0, SMILES OC1=CC(Cl)=CC=C1
- 3-Chlorophenyl-alpha-D-N-acetylneuraminic acid (MNXM166147; sabiorkM:28392)
- H2O (WATER; mnx:WATER), H2O, charge 0, SMILES [H]O[H]
EC numbers: 3.2.1.18 (exo-alpha-sialidase)

The same reaction in each source database:
- SABIO-RK 13117: H2O + 3-Chlorophenyl-alpha-D-N-acetylneuraminic acid = N-Acetylneuraminate + 3-Chlorophenol
